Reaction: O2 + 2 Atrazine <-> 2 Acetaldehyde + 2 Deethylatrazine (SABIO-RK)
Pathways: Atrazine degradation; Microbial metabolism in diverse environments
KEGG Reaction: R05565